AMP biosynthesis via salvage pathway in Bacillus pumilus (strain SAFR-032)

Class: Purine metabolism

Sub-pathway: AMP from ADP
Step 1 of 1: Adenylate kinase, gene adk (BPUM_0123), UniProt A8F9A6, EC 2.7.4.3
  AMP + ATP = 2 ADP [RHEA:12973]
  Location: Cytoplasm
  Function: Catalyzes the reversible transfer of the terminal phosphate group between ATP and AMP. Plays an important role in cellular energy homeostasis and in adenine nucleotide metabolism.
  Evidence for the pathway: by sequence model

Sub-pathway: AMP from adenine
Step 1 of 1: Adenine phosphoribosyltransferase, gene apt (BPUM_2402), UniProt A8FFQ0, EC 2.4.2.7
  AMP + diphosphate = 5-phospho-alpha-D-ribose 1-diphosphate + adenine [RHEA:16609]
  Location: Cytoplasm
  Evidence for the pathway: by sequence model
